ITGA3-ITGB4 complex
Homo sapiens, CORUM

Synonyms: alpha3-beta4 integrin complex
Functions: cell adhesion; integrin complex
Cell line: osteoblastic cells
Purification: coimmunoprecipitation
Reference: PMID 16878156

Subunits (2):
- ITGA3 (integrin subunit alpha 3): Integrin alpha-3
- ITGB4 (integrin subunit beta 4): Integrin beta-4
